AMPA receptor modulator
KEGG drug group DG03344

Class
Neuropsychiatric agent

Members
D04131  Farampator (USAN/INN)
D09931  Mibampator (USAN/INN)
D12239  Pesampator (USAN)
D13050  Osavampator (USAN/INN)
